ESCRT-II complex
Type: complex
Organism: Homo sapiens
Identifier: SIGNOR-C608
Members: VPS25, VPS36, SNF8

Targets:
ESCRT-II complex (complex) up-regulates Membrane_fusion (phenotype) (indirect). PMID 22361144
ESCRT-II complex (complex) up-regulates Multivesicular_body_assembly (phenotype) (indirect). PMID 22361144
ESCRT-II complex (complex) up-regulates the quantity of ESCRT-III (complex) by binding. PMID 22361144